MNXR175306: amino-acid racemase

Reaction: D-Amino-Acids (MNXM507461) = L-Amino-Acids (MNXM527727)
Not balanced or not checked.
EC numbers: 5.1.1.10 (amino-acid racemase)

The same reaction in each source database:
- ModelSEED rxn19158 (amino-acid racemase; AMINO-ACID-RACEMASE-RXN.c; L-amino acid racemase): L-Amino-Acids = D-Amino-Acids
